Antibody mediated complement activation
The Role of Complement in Antibody Mediated Transplant Rejection. Joshua M. Thurman, et al. Mol Immunol. ;112:240-246. PMC6646053, F1

Multiple different elements influence complement activation on a target surface. 1) Antigen density will affect the clustering of bound IgG and IgM. Mobility of the antigen on the target surface may also affect clustering of the bound immunoglobulin. 2) IgG and IgM can activate the classical pathway. Some subclasses of IgG are better activators than others. In general IgG3 > IgG1 > IgG2 >> IgG4. C1q binds efficiently to six clustered IgG molecules or to a single IgM that is complexed to antigen. 3) Complement regulatory proteins on the target surface and in plasma control complement pathway activation by the immune complexes. Alternative pathway regulators, such as factor H, decrease amplification through the alternative pathway.

Text mining of the figure suggests these Homo sapiens genes: VTN, CD59, CD55, CD46, CR1
